Regulation of the abscisic acid metabolism pathway in H
Transcriptome Changes in Hirschfeldia incana in Response to Lead Exposure. Florence Auguy, et al. Front Plant Sci. 2015;6:1231. PMC4710698, FIGURE 5

Regulation of the abscisic acid metabolism pathway in H. incana roots and shoots treated with Pb. Red and green represent, respectively, an increase and a decrease in regulation, compared with untreated plants. Expression value scale is provided.
